Atg7-mediated autophagosome assembly via ATM-CHK2-TRIM32 axis (Human)
Organism: Homo sapiens
Type: Gene Ontology causal activity model

Steps, upstream to downstream:
1. protein serine/threonine kinase activity, enabled by ATM [direct assay: PMID 11375976]
   input: CHEK2 [PMID 37943659]
   part of: regulation of autophagosome assembly (part of cellular response to stress) [PMID 37943659]
   directly positively regulates (+) step 2 (CHEK2 protein serine/threonine kinase activity) [direct assay: PMID 11375976]
2. protein serine/threonine kinase activity, enabled by CHEK2 [direct assay: PMID 37943659]
   input: TRIM32 [PMID 37943659]
   part of: regulation of autophagosome assembly (part of cellular response to stress) [PMID 37943659]
   directly positively regulates (+) step 3 (TRIM32 ubiquitin protein ligase activity) [direct assay: PMID 37943659]
3. ubiquitin protein ligase activity, enabled by TRIM32 [mutant phenotype: PMID 37943659]
   input: ATG7 [PMID 37943659]
   occurs in: cytoplasm [PMID 19349376]
   part of: protein K63-linked ubiquitination (part of autophagosome assembly (part of cellular response to stress)) [PMID 37943659]
   directly positively regulates (+) step 5 (ATG7 Atg12 activating enzyme activity) [direct assay: PMID 37943659]; step 4 (ATG7 Atg8 activating enzyme activity) [mutant phenotype: PMID 37943659]
4. Atg8 activating enzyme activity, enabled by ATG7 [sequence similarity: GO_REF:0000024]
   input: MAP1LC3B [PMID 37943659]
   occurs in: phagophore assembly site [PMID 37943659]
   part of: protein lipidation involved in autophagosome assembly (part of cellular response to stress) [PMID 37943659]
   indirectly positively regulates (+) step 6 (MAP1LC3B phosphatidylethanolamine binding) [sequence similarity: GO_REF:0000024]
5. Atg12 activating enzyme activity, enabled by ATG7 [direct assay: PMID 37943659]
   input: ATG12 [PMID 37943659]
   part of: protein lipidation involved in autophagosome assembly (part of cellular response to stress) [PMID 37943659]
   indirectly positively regulates (+) step 6 (MAP1LC3B phosphatidylethanolamine binding) [direct assay: PMID 37943659]
6. phosphatidylethanolamine binding, enabled by MAP1LC3B [direct assay: PMID 37943659]
   occurs in: autophagosome membrane [PMID 33499712]
   part of: autophagosome assembly [PMID 37943659]

Gene products: ATG12, ATG7, ATM, CHEK2, MAP1LC3B, TRIM32